Organism: Escherichia coli K-12 MG1655
EC: 2.3.1.-, 2.3.1.53
General function: N-terminal protein amino acid acetylation

Gene Ontology:
Function: N-terminal protein amino acid acetylation; peptide alpha-N-acetyltransferase activity; protein acetyltransferase complex

Protein: Uncharacterized N-acetyltransferase YhhY (yhhY, b3441, UniProt P46854)